MYD88 distinct input-output pathway
Homo sapiens pathway, WikiPathways WP3877
Classified as: Toll-like receptor signaling pathway; signaling pathway

This pathway is based on figure 7 from Li et al. Formation of MyD88 dimer catalyzes formation of IRAK1/TRAF6 complex. UEV1A and Ubc13 ubiquinate TRAF6 which allow for the activation of NFKB and AP-1 through canonical IKK phosphorylation. This complex also induces the production of reactive oxygen species.

Proteins on this pathway have targeted assays available via the CPTAC Assay Portal.

Interactions:
- (TLR11, TLR9, TLR6, TLR5, IL-1 (IL1A), TLR1, TLR4, TLR7, TLR2, TLR10, TLR8) leads to UEV1A (UBE2V1):UBC13 (UBE2N):TRAF6:TIFA:IRAK1 {P} complex + 2xMYD88 complex (with 2xMYD88 complex)
- UEV1A (UBE2V1):UBC13 (UBE2N):TRAF6:TIFA:IRAK1 {P} complex leads to IRAK1 {Ub, P}:TRAF6 {Ub}:TIFA:UBC13 (UBE2N):UEV1A (UBE2V1) complex (catalysed by UEV1A (UBE2V1), UBC13 (UBE2N))
- IRAK1 {Ub, P}:TRAF6 {Ub}:TIFA:UBC13 (UBE2N):UEV1A (UBE2V1) complex leads to Reactive oxygen species
- IRAK1 {Ub, P}:TRAF6 {Ub}:TIFA:UBC13 (UBE2N):UEV1A (UBE2V1) complex leads to CRE:AP-1 (JUN) complex
- IRAK1 {Ub, P}:TRAF6 {Ub}:TIFA:UBC13 (UBE2N):UEV1A (UBE2V1) complex leads to NFKB (NFKB1)
- MYD88 leads to 2xMYD88 complex
- 2xMYD88 complex leads to 2xMYD88 complex (dashed line)
- 2xMYD88 complex leads to degradation

Genes and proteins (18): IRAK1, MYD88, TLR9, TLR6, TLR5, IL1A, TLR1, TRAF6, TLR4, TIFA, TLR7, JUN, TLR2, TLR10, NFKB1, UBE2V1, UBE2N, TLR8

Metabolites: Reactive oxygen species (PubChem-compound 784)

Diagram labels: MyD88 dimerization; TRAF6/IRAK1 ubiquitination
Notes on components:
- CRE: Identifier Not Found
- TLR11: Identifier Not Found
- IL-1 (IL1A): Interleukin Not Specified
- NFKB (NFKB1): NFKB NOt Specified
References:
- Li F et al. (2009) Identification of potential pathway mediation targets in Toll-like receptor signaling. PLoS Comput Biol. PMID 19229310